# CX3C chemokine receptor 1
KEGG ortholog K04192
Symbol: CX3CR1

## Pathways
  Cytokine-cytokine receptor interaction (map04060)
  Viral protein interaction with cytokine and cytokine receptor (map04061)
  Chemokine signaling pathway (map04062)
  Efferocytosis (map04148)

## Diseases
  Age-related macular degeneration (H00821)
  HIV infection (H01563)
  Coronary artery disease (H01742)

## Functional classification
  KEGG Orthology (KO) > Brite Hierarchies > Protein families: signaling and cellular processes > G protein-coupled receptors
  KEGG Orthology (KO) > Brite Hierarchies > Protein families: signaling and cellular processes > Cytokine receptors
  G protein-coupled receptors > Rhodopsin family > Chemokine > CX3C Chemokine
  Cytokine receptors > Chemokine receptors > CX3C Chemokine

## Genes in model organisms
  Homo sapiens (human): CX3CR1
  Mus musculus (house mouse): Cx3cr1
  Rattus norvegicus (rat): Cx3cr1

## Cross-references
  GO: 0016495

## References
  Combadiere C et al. Gene cloning, RNA distribution, and functional expression of mCX3CR1, a mouse chemotactic receptor for the CX3C chemokine fractalkine. Biochem Biophys Res Commun 253:728-32 (1998) PMID:9918795
